3-Oxo-Delta-1-Steroids (cpd22047) in ModelSEED biochemistry

formula C19H27OR, charge 0; SMILES *C1CCC2C3CCC4CC(=O)C=CC4(C)C3CCC12C

Synonyms: 3-keto-Delta(1) steroid; 3-keto-Delta(1) steroids; 3-oxo Delta(1)-steroid; 3-oxo Delta(1)-steroids; 3-oxo-Delta(1) steroid; 3-oxo-Delta(1) steroids; 3-oxo-Delta(1)-steroids; 3-oxo-Delta1-steroid

MetaCyc 3-Oxo-Delta-1-Steroids; ChEBI 20156

Formed in:
- 3-Oxosteroids + Acceptor <=> 3-Oxo-Delta-1-Steroids + Donor-H2 (rxn17772, EC 1.3.99.4)
- 3-Oxosteroids + Sulfur-Acceptors <=> 2 H+ + 3-Oxo-Delta-1-Steroids + Donor-H2 (rxn48825)
Consumed in:
- H2O + 3-Oxo-Delta-1-Steroids + Sulfur-Acceptors <=> 3 H+ + Donor-H2 + a steroid 1,3-dione (rxn55962)
- H2O + 3-Oxo-Delta-1-Steroids <=> a 1-hydroxy-3-oxo steroid (rxn55963)
- H2O + 3-Oxo-Delta-1-Steroids + Acceptor <=> Donor-H2 + a steroid 1,3-dione (rxn58491)